Organism: Lactococcus lactis subsp. lactis Il1403
Source: RegPrecise 3
Regulator type: Transcription factor
Regulation mode: repressor
Size: 6 genes in 2 operons
Method: comparative genomics reconstruction; positions are relative to the first gene's start codon

Regulated operons:
Operon ndrH-ndrI-nrdE-nrdF
  Sites: GCACAATATGTTGTGT at -216 (score 5.4); ACACAATATCTAGTAT at -175 (score 5.3)
  ndrH (L5126): Glutaredoxin-like protein NrdH
  ndrI (L4702): Ribonucleotide reduction protein NrdI
  nrdE (L0294): Ribonucleotide reductase of class Ib (aerobic), alpha subunit (EC 1.17.4.1)
  nrdF (L0295): Ribonucleotide reductase of class Ib (aerobic), beta subunit (EC 1.17.4.1)
Operon nrdD-nrdG
  Sites: ACACAAGATATTGTGT at -99 (score 5.9); AACCTATATATTGTGT at -68 (score 5)
  nrdD (L70400): Ribonucleotide reductase of class III (anaerobic), large subunit (EC 1.17.4.2)
  nrdG (L72609): Ribonucleotide reductase of class III (anaerobic), activating protein (EC 1.97.1.4)

Regulon: NrdR regulon
Biological process: Deoxyribonucleotide biosynthesis
Effector: Deoxyribonucleotides
Regulator family: NrdR
Regulator locus tag: L157023
Regulog: NrdR - Streptococcaceae
